Pathway: polypeptide chain elongation
Organism: Rickettsia felis (strain ATCC VR-1525 / URRWXCal2) (Rickettsia azadi)

Class: Protein biosynthesis

Member: Elongation factor P, gene efp (RF_1049), UniProt Q4UKM7
  Location: Cytoplasm
  Function: Involved in peptide bond synthesis. Stimulates efficient translation and peptide-bond synthesis on native or reconstituted 70S ribosomes in vitro. Probably functions indirectly by altering the affinity of the ribosome for aminoacyl-tRNA, thus increasing their reactivity as acceptors for peptidyl transferase.
  Evidence for the pathway: by sequence model
